Reaction: 3-oxododecanoyl-CoA [side 1] = 3-oxododecanoyl-CoA [side 2]
Mass and charge balanced. Transport between compartments.
Compounds:
- 3-oxododecanoyl-CoA (MNXM1364016; chebi:62615), C33H52N7O18P3S, charge -4, SMILES CCCCCCCCCC(=O)CC(=O)SCCNC(=O)CCNC(=O)[C@H](O)C(C)(C)COP(=O)([O-])OP(=O)([O-])OC[C@H]1O[C@@H](N2C=NC3=C2N=CN=C3N)[C@H](O)[C@@H]1OP(=O)([O-])[O-]

The same reaction in each source database:
- ModelSEED: 3-Oxododecanoyl-CoA [inside] = 3-Oxododecanoyl-CoA [outside]

Names: TR_met249_c_m; TR_met249_c_x

Source identifiers: ModelSEED rxn33727, ModelSEED rxn33733
MetaNetX MNXR180363
